Transport systems of one family in the Transporter Classification Database ().

Encapsulin shell protein in a type 4 A-domain encapsulin nanocompartment system. Its size is 99 aas. Its cargo may be glyceraldehyde-3-phosphate dehydrogenase (AC P61879).
Example: EncP of Pyrococcus furiosus
Protein: PF1875 (P61996) - Putative type 4B encapsulin shell protein PF1875 - Pyrococcus furiosus (strain ATCC 43587 / DSM 3638 / JCM 8422 / Vc1) - Encapsulin nanocompartment

Encapsulin of 97 aas
Example: Esp of Thermococcus kodakarensis
Protein: Q5JEV9 - Uncharacterized protein - Thermococcus kodakarensis (strain ATCC BAA-918 / JCM 12380 / KOD1) (Pyrococcus kodakaraensis (strain KOD1))

DUF1884 protein of 95 aas.
Example: DUF1884 protein of Pyrococcus furiosus
Protein: Q8U2E0 - DUF1884 domain-containing protein - Pyrococcus furiosus (strain ATCC 43587 / DSM 3638 / JCM 8422 / Vc1)

Protein: RLF83184.1

Name of this entry: The Bacterial/Archaeal Nanocompartment Encapsulin Shell Protein6 (BANC-SP6) Family (TC 1.S.11).